Graphical representation of the regulation of DUSP9, HMGCR and DUSP5 genes by EZH2 in hepatoblastoma cells
EZH2 is a key prognostic marker and therapeutic target in aggressive and proliferative hepatoblastoma. Fatma Zohra Khoubai, et al. Mol Cancer. 2026;25(NA). PMC13001322, F8

Graphical representation of the regulation of DUSP9, HMGCR and DUSP5 genes by EZH2 in hepatoblastoma cells. EZH2 acts as a transcriptional activator of DUSP9 and HMGCR expressions likely through its transcriptional co-factor function [20], but as an epigenetic repressor of DUSP5. DUSP5 phosphatase negatively regulates ERK1/2-dependent MAPK pathway. EZH2 and DUSP9 upregulations in HB are correlated with TOP2A expression, while TOP2A protein is a specific marker of C2A group [10]. EZH2 inhibitor and statin could be combined with cisplatin in second-line treatment for patients with a cisplatin-resistant tumor. TF: transcriptional factor; TKRs: tyrosine kinase receptors

Possible Homo sapiens genes, matched automatically to the figure's text: GRB2, SET, DUSP9, HMGCR, TF, ITGA6, VIM, TOP2A
